Curated chemical-gene interactions, Comparative Toxicogenomics Database
Organism: Oryctolagus cuniculus

The compound results in increased activity of protein:
- ACHE (PMID 3697337)

Interactions in context:
- CYP7A1 protein results in increased export of the compound (PMID 8245718)

Compound: Lithocholic Acid (MeSH D008095)
